octanoyl-CoA + L-tyrosine = N-(octanoyl)-L-tyrosine + CoA + H(+)
Rhea reaction RHEA:88387

Left side:
- octanoyl-CoA [octanoyl-CoA(4−)]: CHEBI:57386; formula C29H46N7O17P3S, charge -4; SMILES CCCCCCCC(=O)SCCNC(=O)CCNC(=O)[C@H](O)C(C)(C)COP(=O)([O-])OP(=O)([O-])OC[C@H]1O[C@@H](n2cnc3c(N)ncnc32)[C@H](O)[C@@H]1OP(=O)([O-])[O-]
- L-tyrosine [L-tyrosine zwitterion]: CHEBI:58315; formula C9H11NO3, charge 0; SMILES [NH3+][C@@H](Cc1ccc(O)cc1)C(=O)[O-]
Right side:
- N-(octanoyl)-L-tyrosine [N-(octanoyl)-L-tyrosine(1-)]: CHEBI:747635; formula C17H24NO4, charge -1
- CoA [coenzyme A(4−)]: CHEBI:57287; formula C21H32N7O16P3S, charge -4; SMILES CC(C)(COP(=O)([O-])OP(=O)([O-])OC[C@H]1O[C@@H](n2cnc3c(N)ncnc32)[C@H](O)[C@@H]1OP(=O)([O-])[O-])[C@@H](O)C(=O)NCCC(=O)NCCS
- H(+) [hydron]: CHEBI:15378; formula H, charge 1; SMILES [H+]
Status: approved, chemically balanced.
Specific form of: a fatty acyl-CoA + L-tyrosine = an N-(fatty acyl)-L-tyrosine + CoA + H(+) (RHEA:88235)

Literature: PMID:34099916
